Pathway figure: Interplay between H3K36me3, methyltransferase SETD2, and mismatch recognition protein MutSA facilitates processing of oxidative DNA damage in human cells
Paper: Interplay between H3K36me3, methyltransferase SETD2, and mismatch recognition protein MutSα facilitates processing of oxidative DNA damage in human cells. Sida Guo, et al. J Biol Chem. 2022 Jul;298(7):102102. PMC9241034, F6
Possible Homo sapiens genes, matched automatically to the figure's text: SET, ATM, SETD2
Possible Mus musculus genes, matched automatically to the figure's text: H3, Set, Atm, Setd2

Caption: Proposed model for the MMR-mediated response to oxidative stress. In the presence of oxidative DNA lesion 8-oxoG, preloaded MutSα binds to a local 8-oxoG adduct. This frees the preoccupied H3K36me3 to recruit additional MutSα, which leads to increased levels of MutSα at damage sites. The 8-oxoG-bound MutSα interacts with SETD2, which in turn recruits ATM to activate the ATM signaling pathway. MutSα-recruited SETD2 trimethylates downstream H3K36, which increases the intensity of H3K36me3 downstream TSSs. The latter can recruit more MutSα molecules to chromatin to respond to further DNA damage. Therefore, in response to oxidative stress, MutSα, SETD2, and H3K36me3 constitute a positive feedback loop to cope with oxidative DNA damage. MMR, mismatch repair; TSS, transcription start site.
